Pathway: propanoate degradation
Organism: Escherichia coli O157:H7

Class: Organic acid metabolism

Member: 2-methylcitrate dehydratase, gene prpD (Z0429), UniProt Q8X693, EC 4.2.1.79, 4.2.1.3
  (2S,3S)-2-methylcitrate = 2-methyl-cis-aconitate + H2O [RHEA:17725]
  citrate = D-threo-isocitrate [RHEA:10336]
  Evidence for the pathway: by similarity
